# tgo (tango)

Organism: Drosophila melanogaster
Source: DroID transcription factor to gene interactions

Targets from REDfly-18-JAN-11 (1):
CG13196
